Relations between molecules in a Saccharomyces cerevisiae pathway from KEGG.
The pairs below are inferred automatically from reactions and complexes. Any citations are for those, not for the pair itself.

- Each of Neuberg ester, beta-D-fructofuranose 6-phosphate is consumed under control of FBP1.
- coenzyme A is used to produce acetyl-CoA [PMID 1371749, 1679347, 2188967, 3709573, 8656081, 10679936 and 14 more]; adenosine 5'-monophosphate [PMID 5862532, 7061494, 10198260, 10434065, 10479480, 10548543 and 17 more].
- acetyl-CoA is used to produce coenzyme A [PMID 1339386, 2351134, 3709573, 4721607, 7911016, 7913309 and 46 more]; acetic acid [PMID 10092594, 16756494]; ATP.
- acetic acid is used to produce acetyl-CoA, adenosine 5'-monophosphate [PMID 10843999].
- Each of H+, carbon dioxide, NADH is used to produce formic acid.
- Each of glycine, 3-hydroxypyruvic acid is used to produce L-serine, glyoxylic acid.
- 5-methyltetrahydrofolic acid is used to produce (6R)-5,10-methylenetetrahydrofolic acid.
- O-phospho-L-serine is used to produce L-serine.
- Neuberg ester is used to produce keto-D-fructose 1,6-bisphosphate [PMID 2960695, 6444721, 6451249, 7825568, 8117307]; beta-D-fructofuranose 1,6-bisphosphate.
- dihydroxyacetone is used to produce dihydroxyacetone phosphate.
- adenosine 5'-monophosphate is used to produce ATP, acetic acid, coenzyme A.
- Each of beta-D-fructofuranose 6-phosphate, Neuberg ester is used to produce beta-D-fructofuranose 1,6-bisphosphate, keto-D-fructose 1,6-bisphosphate.
- dihydroxyacetone phosphate is used to produce ATP, dihydroxyacetone, keto-D-fructose 1,6-bisphosphate.
- S-formylglutathione is used to produce formic acid, glutathione [PMID 3770744, 4768551].
- Each of hydrogen peroxide, methanol is used to produce formaldehyde.
- formaldehyde is used to produce hydrogen peroxide, methanol.
- glyoxylic acid is used to produce 3-hydroxypyruvic acid, glycine.
- keto-D-fructose 1,6-bisphosphate is used to produce D-glyceraldehyde 3-phosphate, dihydroxyacetone phosphate.
- L-serine is used to produce 3-hydroxypyruvic acid, 5,10-methylenetetrahydromethanopterin, O-phospho-L-serine, glycine.
- 5,6,7,8-tetrahydromethanopterin is used to produce 5,10-methylenetetrahydromethanopterin, glycine.
- 3-phospho-D-glyceric acid is used to produce 3-Phosphonooxypyruvate [PMID 19235232].
- D-glyceraldehyde 3-phosphate is used to produce keto-D-fructose 1,6-bisphosphate.
- formic acid is used to produce H+, NADH, carbon dioxide.
- 3-Phosphonooxypyruvate is used to produce 3-phospho-D-glyceric acid.
- S-(hydroxymethyl)glutathione is used to produce S-formylglutathione [PMID 3278908, 3365377].
- FBP1 controls production of beta-D-fructofuranose 1,6-bisphosphate, keto-D-fructose 1,6-bisphosphate.
- coenzyme A reacts with acetic acid [PMID 10843999].
- acetyl-CoA reacts with adenosine 5'-monophosphate, diphosphoric acid.
- H+ reacts with carbon dioxide.
- glycine reacts with 3-hydroxypyruvic acid.
- Neuberg ester reacts with beta-D-fructofuranose 6-phosphate.
- adenosine 5'-monophosphate reacts with diphosphoric acid.
- beta-D-fructofuranose 6-phosphate reacts with Neuberg ester.
- dihydroxyacetone phosphate reacts with ADP, D-glyceraldehyde 3-phosphate.
- hydrogen peroxide reacts with methanol.
- carbon dioxide reacts with NADH.
- glyoxylic acid reacts with L-serine.
- L-serine reacts with 5,6,7,8-tetrahydromethanopterin, phosphoric acid.

Genes (1): FBP1
Small molecules (36): (6R)-5,10-methylenetetrahydrofolic acid; 3-Phosphonooxypyruvate; 3-hydroxypyruvic acid; 3-phospho-D-glyceric acid; 5,10-methylenetetrahydromethanopterin; 5,6,7,8-tetrahydromethanopterin; 5-methyltetrahydrofolic acid; ADP; ATP; D-glyceraldehyde 3-phosphate; H+; L-serine; NADH; Neuberg ester; O-phospho-L-serine; S-(hydroxymethyl)glutathione; S-formylglutathione; acetic acid; acetyl-CoA; adenosine 5'-monophosphate; beta-D-fructofuranose 1,6-bisphosphate; beta-D-fructofuranose 6-phosphate; carbon dioxide; coenzyme A; dihydroxyacetone; dihydroxyacetone phosphate; diphosphoric acid; formaldehyde; formic acid; glutathione; glycine; glyoxylic acid; hydrogen peroxide; keto-D-fructose 1,6-bisphosphate; methanol; phosphoric acid

Pathway: Methane metabolism
Linked maps: Glycine, serine and threonine metabolism; Nitrogen metabolism; Sulfur metabolism